# STX1A
Type: protein
Organism: Homo sapiens
Identifier: Q16623
Protein name: Syntaxin-1A

Targets:
- STX1A down-regulates the activity of B(0)AT1-Collectrin heteromeric amino acid transporter complex (complex) by binding. PMID 26240152
- STX1A is a component of SNARE_complex (complex). PMID 30267828